EC 2.3.1.16: acetyl-CoA C-acyltransferase

Reaction catalysed:
- an acyl-CoA + acetyl-CoA = a 3-oxoacyl-CoA + CoA
Other names: 3-ketoacyl-CoA thiolase; beta-ketothiolase
Comments:
- The enzyme, found in both eukaryotes and in prokaryotes, is involved in degradation pathways such as fatty acid beta-oxidation.
- The enzyme acts on 3-oxoacyl-CoAs to produce acetyl-CoA and an acyl-CoA shortened by two carbon atoms.
- The reaction starts with the acylation of a nucleophilic cysteine at the active site by a 3-oxoacyl-CoA, with the concomitant release of acetyl-CoA.
- In the second step the acyl group is transferred to CoA.
- Most enzymes have a broad substrate range for the 3-oxoacyl-CoA. cf. EC 2.3.1.9.
Class: Transferases (EC 2.-.-.-) > Acyltransferases (EC 2.3.-.-) > Transferring groups other than amino-acyl groups (EC 2.3.1.-)
Rhea reactions: an acyl-CoA + acetyl-CoA = a 3-oxoacyl-CoA + CoA (RHEA:21564)
Cofactors recorded on its proteins: K(+) (2)
Pathways recorded on its proteins:
- Lipid metabolism; fatty acid beta-oxidation (203)
- Lipid metabolism; fatty acid metabolism (11)
- Lipid metabolism; peroxisomal fatty acid beta-oxidation (5)
- Steroid metabolism; cholesterol degradation (2)
- Aromatic compound metabolism (1)

Swiss-Prot proteins (228 in 150 organisms):
- Acinetobacter baumannii (strain AB0057): fadA (B7I3P0)
- Acinetobacter baumannii (strain AB307-0294): fadA (B7H1I1)
- Acinetobacter baumannii (strain ACICU): fadA (B2I2J8)
- Acinetobacter baumannii (strain ATCC 17978 / DSM 105126 / CIP 53.77 / LMG 1025 / NCDC KC755 / 5377): fadA (A3M1H9)
- Acinetobacter baumannii (strain AYE): fadA (B0VE46)
- Acinetobacter baumannii (strain SDF): fadA (B0VLX5)
- Acinetobacter baylyi (strain ATCC 33305 / BD413 / ADP1): fadA (Q6FF69)
- Aeromonas hydrophila subsp. hydrophila (strain ATCC 7966 / DSM 30187 / BCRC 13018 / CCUG 14551 / JCM 1027 / KCTC 2358 / NCIMB 9240 / NCTC 8049): fadA (A0KEL0), fadI (A0KK76)
- Aeromonas salmonicida (strain A449): fadA (A4STF3), fadI (A4SMT9)
- Alcanivorax borkumensis (strain ATCC 700651 / DSM 11573 / NCIMB 13689 / SK2): fadA (Q0VNZ7)
- Aliivibrio fischeri (strain ATCC 700601 / ES114) (Vibrio fischeri): fadA (Q5E8X7), fadI (Q5E3U0)
- Aliivibrio fischeri (strain MJ11) (Vibrio fischeri): fadA (B5FEW7), fadI (B5FGB5)
- Aliivibrio salmonicida (strain LFI1238) (Vibrio salmonicida (strain LFI1238)): fadA (B6EGU1)
- Alteromonas mediterranea (strain DSM 17117 / CIP 110805 / LMG 28347 / Deep ecotype): fadI (B4RTU9)
- Arabidopsis thaliana (Mouse-ear cress): KAT1 (Q8LF48), PED1 (Q56WD9), KAT5 (Q570C8)
- Bacillus subtilis (strain 168): fadA (O32177)
- Bos taurus (Bovine): HADHB (O46629), SCP2 (P07857), ACAA2 (Q3T0R7)
- Caenorhabditis elegans: hadb-1 (P34255)
- Candida tropicalis (Yeast): P33290, P33291
- Chromohalobacter israelensis (strain ATCC BAA-138 / DSM 3043 / CIP 106854 / NCIMB 13768 / 1H11) (Chromohalobacter salexigens): fadA (Q1QUW9)
- Citrobacter koseri (strain ATCC BAA-895 / CDC 4225-83 / SGSC4696): fadA (A8ACZ3), fadI (A8ADP1)
- Colwellia psychrerythraea (strain 34H / ATCC BAA-681) (Vibrio psychroerythus): fadA (Q489W4), fadI (Q47ZB6)
- Cronobacter sakazakii (strain ATCC BAA-894) (Enterobacter sakazakii): fadA (A7MQM5), fadI (A7MH80)
- Cupriavidus necator (strain ATCC 17699 / DSM 428 / KCTC 22496 / NCIMB 10442 / H16 / Stanier 337) (Ralstonia eutropha): bktB (Q0KBP1)
- Drechslerella dactyloides (Nematode-trapping fungus) (Arthrobotrys dactyloides): Dda_7173 (A0AAD6ITA8), Dda_1334 (A0AAD6NLP7)
- Ectopseudomonas mendocina (strain ymp) (Pseudomonas mendocina): fadA (A4XSM9)
- Ectopseudomonas oleovorans (Pseudomonas oleovorans): fadA (Q93Q11)
- Encephalitozoon cuniculi (strain GB-M1) (Microsporidian parasite): FOX3 (Q8SVA6)
- Enterobacter cloacae: fadA (Q9F0Y6)
- Enterobacter sp. (strain 638): fadA (A4WFX5), fadI (A4WCW7)
- Erwinia tasmaniensis (strain DSM 17950 / CFBP 7177 / CIP 109463 / NCPPB 4357 / Et1/99): fadA (B2VFE0), fadI (B2VJ10)
- Escherichia coli (strain 55989 / EAEC): fadI (B7LBJ6)
- Escherichia coli (strain ATCC 8739 / DSM 1576 / NBRC 3972 / NCIMB 8545 / WDCM 00012 / Crooks): fadI (B1IXA4)
- Escherichia coli (strain K12 / DH10B): fadI (B1X9L5)
- Escherichia coli (strain K12 / MC4100 / BW2952): fadI (C4ZVN3)
- Escherichia coli (strain K12): fadA (P21151), fadI (P76503)
- Escherichia coli (strain SE11): fadI (B6I6Q5)
- Escherichia coli (strain SMS-3-5 / SECEC): fadI (B1LME8)
- Escherichia coli (strain UTI89 / UPEC): fadA (Q1R467), fadI (Q1R971)
- Escherichia coli O127:H6 (strain E2348/69 / EPEC): fadI (B7UFZ9)
- Escherichia coli O139:H28 (strain E24377A / ETEC): fadA (A7ZU50), fadI (A7ZPF9)
- Escherichia coli O157:H7: fadA (Q8X8J4), fadI (Q8XCN9)
- Escherichia coli O157:H7 (strain EC4115 / EHEC): fadI (B5YXY5)
- Escherichia coli O17:K52:H18 (strain UMN026 / ExPEC): fadI (B7N5V3)
- Escherichia coli O1:K1 / APEC: fadA (A1AI32), fadI (A1ADI9)
- Escherichia coli O45:K1 (strain S88 / ExPEC): fadI (B7MGV8)
- Escherichia coli O6:H1 (strain CFT073 / ATCC 700928 / UPEC): fadA (Q8FBI3), fadI (Q8FFG3)
- Escherichia coli O6:K15:H31 (strain 536 / UPEC): fadA (Q0TAL1), fadI (Q0TFA5)
- Escherichia coli O7:K1 (strain IAI39 / ExPEC): fadI (B7NP25)
- Escherichia coli O8 (strain IAI1): fadI (B7M6M3)
- Escherichia coli O81 (strain ED1a): fadI (B7MY17)
- Escherichia coli O9:H4 (strain HS): fadA (A8A6V0), fadI (A8A2L1)
- Escherichia fergusonii (strain ATCC 35469 / DSM 13698 / CCUG 18766 / IAM 14443 / JCM 21226 / LMG 7866 / NBRC 102419 / NCTC 12128 / CDC 0568-73): fadA (B7LTZ0), fadI (B7LLC9)
- Gallus gallus (Chicken): SCP2 (Q07598)
- Hahella chejuensis (strain KCTC 2396): fadA (Q2SD23)
- Homo sapiens (Human): HADHB (P55084), SCP2 (P22307), ACAA1 (P09110), ACAA2 (P42765)
- Idiomarina loihiensis (strain ATCC BAA-735 / DSM 15497 / L2-TR): fadA (Q5QXH8), fadI (Q5QXN5)
- Klebsiella pneumoniae subsp. pneumoniae (strain ATCC 700721 / MGH 78578): fadA (A6TGM3), fadI (A6TC20)
- Klebsiella variicola (strain 342) (Klebsiella pneumoniae): fadI (B5XVW1)
- Macaca fascicularis (Crab-eating macaque) (Cynomolgus monkey): HADHB (Q8HXX4)
- Marinobacter nauticus (strain ATCC 700491 / DSM 11845 / VT8) (Marinobacter aquaeolei): fadA (A1TZR8)
- Marinomonas sp. (strain MWYL1): fadA (A6VVM8)
- Mus musculus (Mouse): Hadhb (Q99JY0), Scp2 (P32020), Acaa1a (Q921H8), Acaa1b (Q8VCH0), Acaa2 (Q8BWT1)
- Mycobacterium tuberculosis (strain ATCC 25618 / H37Rv): fadA5 (I6XHI4), fadA6 (I6XHJ3)
- Oryctolagus cuniculus (Rabbit): SCP2 (O62742)
- Pan troglodytes (Chimpanzee): HADHB (Q5R1W7)
- Pectobacterium atrosepticum (strain SCRI 1043 / ATCC BAA-672) (Erwinia carotovora subsp. atroseptica): fadA (Q6DAP6), fadI (Q6D2L6)
- Pectobacterium carotovorum subsp. carotovorum (strain PC1): fadA (C6DI66), fadI (C6DAL8)
- Petunia hybrida (Petunia): KAT1 (C8YNG6)
- Photobacterium profundum (strain SS9): fadA (Q6LW07), fadI (Q6LTK4)
- Photorhabdus laumondii subsp. laumondii (strain DSM 15139 / CIP 105565 / TT01) (Photorhabdus luminescens subsp. laumondii): fadA (Q7MZ91), fadI (Q7N287)
- Pongo abelii (Sumatran orangutan) (Pongo pygmaeus abelii): ACAA2 (Q5RES5)
- Pseudoalteromonas atlantica (strain T6c / ATCC BAA-1087): fadA (Q15ZF4), fadI (Q15VA3)
- Pseudoalteromonas translucida (strain TAC 125): fadA (Q3IJ24), fadI (Q3IEE3)
- Pseudomonas aeruginosa (strain ATCC 15692 / DSM 22644 / CIP 104116 / JCM 14847 / LMG 12228 / 1C / PRS 101 / PAO1): fadA (Q9HZJ3)
- Pseudomonas aeruginosa (strain UCBPP-PA14): fadA (Q02PH7)
- Pseudomonas entomophila (strain DSM 28517 / CCUG 61470 / CECT 7985 / L48): fadA (Q1I7D5)
- Pseudomonas fluorescens (strain ATCC BAA-477 / NRRL B-23932 / Pf-5): fadA (Q4KFC3)
- Pseudomonas fluorescens (strain Pf0-1): fadA (Q3K9D9)
- Pseudomonas fragi: fadA (P28790)
- Pseudomonas paraeruginosa (strain DSM 24068 / PA7) (Pseudomonas aeruginosa (strain PA7)): fadA (A6V383)
- Pseudomonas putida (Arthrobacter siderocapsulatus): fadA (Q9R9W0)
- Pseudomonas putida (strain ATCC 47054 / DSM 6125 / CFBP 8728 / NCIMB 11950 / KT2440): fadA (Q88L01)
- Pseudomonas putida (strain ATCC 700007 / DSM 6899 / JCM 31910 / BCRC 17059 / LMG 24140 / F1): fadA (A5W6G9)
- Pseudomonas savastanoi pv. phaseolicola (strain 1448A / Race 6) (Pseudomonas syringae pv. phaseolicola (strain 1448A / Race 6)): fadA (Q48GW4)
- Pseudomonas syringae pv. syringae (strain B728a): fadA (Q4ZRA1)
- Pseudomonas syringae pv. tomato (strain ATCC BAA-871 / DC3000): fadA (Q87ZB3)
- Psychrobacter arcticus (strain DSM 17307 / VKM B-2377 / 273-4): fadA (Q4FQC7)
- Psychrobacter cryohalolentis (strain ATCC BAA-1226 / DSM 17306 / VKM B-2378 / K5): fadA (Q1Q8K0)
- Psychrobacter sp. (strain PRwf-1): fadA (A5WH98)
- Rattus norvegicus (Rat): Hadhb (Q60587), Scp2 (P11915), Acaa1a (P21775), Acaa1b (P07871), Acaa2 (P13437)
- Saccharomyces cerevisiae (strain ATCC 204508 / S288c) (Baker's yeast): POT1 (P27796)
- Saccharophagus degradans (strain 2-40 / ATCC 43961 / DSM 17024): fadA (Q21KB1)
- Salmonella agona (strain SL483): fadI (B5EZS0)
- Salmonella arizonae (strain ATCC BAA-731 / CDC346-86 / RSK2980): fadI (A9MJ36)
- Salmonella choleraesuis (strain SC-B67): fadA (Q57HM7), fadI (Q57LW5)
- Salmonella dublin (strain CT_02021853): fadI (B5FPN2)
- Salmonella enteritidis PT4 (strain P125109): fadI (B5R3S0)
- Salmonella heidelberg (strain SL476): fadI (B4TCA9)
- Salmonella newport (strain SL254): fadI (B4SZR1)
- Salmonella paratyphi A (strain AKU_12601): fadI (B5BBA0)
- Salmonella paratyphi A (strain ATCC 9150 / SARB42): fadA (Q5PKQ3), fadI (Q5PCX7)
- Salmonella paratyphi B (strain ATCC BAA-1250 / SPB7): fadI (A9N452)
- Salmonella paratyphi C (strain RKS4594): fadI (C0PZX5)
- Salmonella schwarzengrund (strain CVM19633): fadI (B4TQC3)
- Salmonella typhi: fadA (P0A2H8), fadI (Q8Z4Y9)
- Salmonella typhimurium (strain LT2 / SGSC1412 / ATCC 700720): fadA (P0A2H7), fadI (Q8ZNA6)
- Serratia proteamaculans (strain 568): fadA (A8G8D0), fadI (A8GH87)
- Shewanella amazonensis (strain ATCC BAA-1098 / SB2B): fadA (A1S1I7), fadI (A1S7L7)
- Shewanella baltica (strain OS155 / ATCC BAA-1091): fadA (A3CYJ3), fadI (A3D685)
- Shewanella baltica (strain OS185): fadA (A6WH99), fadI (A6WQ26)
- Shewanella baltica (strain OS195): fadI (A9KTW7)
- Shewanella baltica (strain OS223): fadI (B8EE97)
- Shewanella denitrificans (strain OS217 / ATCC BAA-1090 / DSM 15013): fadA (Q12TB5), fadI (Q12P12)
- Shewanella frigidimarina (strain NCIMB 400): fadA (Q08A40), fadI (Q07ZP7)
- Shewanella halifaxensis (strain HAW-EB4): fadI (B0TL22)
- Shewanella loihica (strain ATCC BAA-1088 / PV-4): fadA (A3Q8U3), fadI (A3QFP4)
- Shewanella oneidensis (strain ATCC 700550 / JCM 31522 / CIP 106686 / LMG 19005 / NCIMB 14063 / MR-1): fadA (Q8EKS0), fadI (Q8ECP6)
- Shewanella pealeana (strain ATCC 700345 / ANG-SQ1): fadI (A8H5T2)
- Shewanella piezotolerans (strain WP3 / JCM 13877): fadI (B8CPY7)
- Shewanella putrefaciens (strain CN-32 / ATCC BAA-453): fadA (A4Y1B5), fadI (A4Y898)
- Shewanella sediminis (strain HAW-EB3): fadI (A8FTR6)
- Shewanella sp. (strain ANA-3): fadA (A0KR49), fadI (A0KV75)
- Shewanella sp. (strain MR-4): fadA (Q0HPB8), fadI (Q0HKD2)
- Shewanella sp. (strain MR-7): fadA (Q0I0T4), fadI (Q0HWN4)
- Shewanella sp. (strain W3-18-1): fadA (A1RDW3), fadI (A1RI91)
- Shewanella woodyi (strain ATCC 51908 / MS32): fadI (B1KKT1)
- Shigella boydii serotype 18 (strain CDC 3083-94 / BS512): fadI (B2TWV5)
- Shigella boydii serotype 4 (strain Sb227): fadA (Q31UE3), fadI (Q31YB6)
- Shigella dysenteriae serotype 1 (strain Sd197): fadA (Q32A20), fadI (Q32DJ3)
- Shigella flexneri: fadA (Q83PG2), fadI (Q83K95)
- Shigella flexneri serotype 5b (strain 8401): fadA (Q0SZ35), fadI (Q0T2E5)
- Shigella sonnei (strain Ss046): fadA (Q3YVC2), fadI (Q3YZM1)
- Stutzerimonas stutzeri (strain A1501) (Pseudomonas stutzeri): fadA (A4VKA4)
- Vibrio cholerae serotype O1 (strain ATCC 39315 / El Tor Inaba N16961): fadA (Q9KNI0), fadI (Q9KT59)
- Vibrio cholerae serotype O1 (strain ATCC 39541 / Classical Ogawa 395 / O395): fadA (A5F464), fadI (A5F2P1)
- Vibrio parahaemolyticus serotype O3:K6 (strain RIMD 2210633): fadA (Q87TP0), fadI (Q87MM2)
- Vibrio vulnificus (strain CMCP6): fadA (Q8DDK5), fadI (Q8DB48)
- Vibrio vulnificus (strain YJ016): fadA (Q7MQI0), fadI (Q7MIS4)
- Yarrowia lipolytica (strain CLIB 122 / E 150) (Yeast) (Candida lipolytica): POT1 (Q05493)
- Yersinia enterocolitica serotype O:8 / biotype 1B (strain NCTC 13174 / 8081): fadA (A1JIG3), fadI (A1JK23)
- Yersinia pestis: fadA (Q8ZAM9), fadI (Q8ZD46)
- Yersinia pestis (strain Pestoides F): fadA (A4TR28), fadI (A4TM83)
- Yersinia pestis bv. Antiqua (strain Angola): fadI (A9R7W9)
- Yersinia pestis bv. Antiqua (strain Antiqua): fadA (Q1C2C3), fadI (Q1C659)
- Yersinia pestis bv. Antiqua (strain Nepal516): fadA (Q1CNA0), fadI (Q1CHK1)
- Yersinia pseudotuberculosis serotype I (strain IP32953): fadA (Q66FR9), fadI (Q668V0)
- Yersinia pseudotuberculosis serotype IB (strain PB1/+): fadI (B2K8J6)
- Yersinia pseudotuberculosis serotype O:1b (strain IP 31758): fadA (A7FDF1), fadI (A7FGK0)
- Yersinia pseudotuberculosis serotype O:3 (strain YPIII): fadI (B1JGG1)
